# allantoin degradation (anaerobic) (PW002050)

Organism: Escherichia coli K-12 MG1655
Source: ECMDB

## Proteins
Allantoate amidohydrolase (allC, b0516, P77425); Allantoinase (allB, b0512, P77671); Carbamate kinase (arcC, b0521, P37306); Ureidoglycolate dehydrogenase (allD, b0517, P77555); conserved protein (ylbA, b0515, P75713)

## Metabolites
(S)-Ureidoglycolic acid; ADP; Adenosine triphosphate; Allantoic acid; Allantoin; Ammonium; Carbamoylphosphate; Carbon dioxide; Hydrogen ion; NAD; NADH; NADP; NADPH; Oxalureate; Oxamate; Phosphate; S-ureidoglycine; Water

## Reactions of these enzymes among the pathway's metabolites
1. Allantoic acid + Water + 2 Hydrogen Ion => Carbon dioxide + Ammonium + S-ureidoglycine; enzyme: Allantoate amidohydrolase (allC)
2. S-ureidoglycine + Water => Ammonium + (S)-Ureidoglycolic acid; enzyme: conserved protein (ylbA)
3. (S)-Ureidoglycolic acid + NAD => Hydrogen Ion + NADH + Oxalureate; enzyme: Ureidoglycolate dehydrogenase (allD)